TRNA modification in Escherichia coli O139:H28 (strain E24377A / ETEC)

Class: tRNA modification

Member: tRNA-cytidine(32) 2-sulfurtransferase, gene ttcA (EcE24377A_1558), UniProt A7ZLH4, EC 2.8.1.-
  cytidine(32) in tRNA + S-sulfanyl-L-cysteinyl-[cysteine desulfurase] + AH2 + ATP => 2-thiocytidine(32) in tRNA + L-cysteinyl-[cysteine desulfurase] + A + AMP + diphosphate + H(+) [RHEA:57048]
  Cofactors: Mg(2+), [4Fe-4S] cluster
  Location: Cytoplasm
  Evidence for the pathway: by sequence model
Member: Sulfur carrier protein TusA, gene tusA (EcE24377A_3952), UniProt A7ZT06
  Location: Cytoplasm
  Function: Sulfur carrier protein involved in sulfur trafficking in the cell. Part of a sulfur-relay system required for 2-thiolation during synthesis of 2-thiouridine of the modified wobble base 5-methylaminomethyl-2-thiouridine (mnm(5)s(2)U) in tRNA. Interacts with IscS and stimulates its cysteine desulfurase activity. Accepts an activated sulfur from IscS, which is then transferred to TusD, and thus determines the direction of sulfur flow from IscS to 2-thiouridine formation. Also appears to be involved in sulfur transfer for the biosynthesis of molybdopterin.
  Evidence for the pathway: by sequence model
